Target: ASF1B
Organism: Homo sapiens
Identifier: Q9NVP2
Protein name: Histone chaperone ASF1B

Regulation collected from pathway and interaction resources:
- TLK2 (Serine/threonine-protein kinase tousled-like 2) acts on ASF1B [HINT, HPRD, IntAct, Lit-BM-17, PhosphoPoint, PhosphoSite, SIGNOR, SPIKE, iPTMnet; PMID 11470414, 17353931, 17940067, 20016786, 33961781, 17145710]
- TLK1 (Serine/threonine-protein kinase tousled-like 1) acts on ASF1B [HINT, HPRD, IntAct, Lit-BM-17, PhosphoPoint, SPIKE; PMID 11470414, 17353931, 33961781, 17145710]
- TAF1 (Transcription initiation factor TFIID subunit 1) acts on ASF1B [HPRD, PhosphoPoint, SPIKE; PMID 12842904, 16713569]
- CHAF1A+CHAF1B+RBBP4 complex activates ASF1B [SPIKE; PMID 11897662]
- E2F1 (Transcription factor E2F1) induces transcription of ASF1B [ARACNe-GTEx, DoRothEA-A, ENCODE-proximal, ExTRI, GEREDB, HTRI, HTRIdb, NTNU.Curated, TFactS, TRRUST, DoRothEA confidence A; PMID 17328667]
- E2F2 (Transcription factor E2F2) induces transcription of ASF1B [ARACNe-GTEx, TFactS, DoRothEA confidence A; PMID 17328667]
- E2F4 (Transcription factor E2F4) induces transcription of ASF1B [ENCODE-proximal, PAZAR, ReMap, TFactS, DoRothEA confidence A; PMID 17328667]
- NFYA (Nuclear transcription factor Y subunit alpha) induces transcription of ASF1B [ExTRI, NTNU.Curated; PMID 17328667]
- SP1 (Transcription factor Sp1) induces transcription of ASF1B [ExTRI, NTNU.Curated; PMID 17328667]
- hsa-miR-214 targets the mRNA of ASF1B [miRTarBase; PMID 23100276]
- Phosphorylation at Ser198 by TLK2 [HPRD, PhosphoSite, SIGNOR; PMID 20016786]
- Binding partners, no direction known: ASF1A [HINT, HPRD; PMID 12842904, 26496610]; CDAN1 [HINT, IntAct, SPIKE; PMID 17353931, 22407294, 33961781, 17145710]; CDIN1 [HINT, HPRD, IntAct, SPIKE; PMID 17353931, 33961781, 17145710]; CHAF1A [HINT, HPRD, IntAct, SPIKE; PMID 11897662, 17353931, 19498464, 33961781, 21179005, 17145710]; H3-3B [HINT, HPRD, IntAct; PMID 15664198, 23075851, 26167883, 33961781, 35489058, 35870648]; HIRA [DIP, HINT, IntAct, Lit-BM-17; PMID 16980972, 33961781, 26527279]; IPO4 [HINT, SPIKE; PMID 17353931, 33961781, 17145710]; MMS22L [HINT, IntAct; PMID 17353931, 33961781]; RBBP4 [HINT, IntAct, SPIKE; PMID 17353931, 33961781, 17145710]; TONSL [HINT, IntAct, SPIKE; PMID 17353931, 33961781, 17145710]

Intercellular roles and location: intracellular